References for The Copper Ion Ionophore Clioquinol (Clinoquinol) Family (TC 2.B.98)
============================================================

Schimmer, A.D. (2011). Clioquinol - a novel copper-dependent and independent proteasome inhibitor. Curr Cancer Drug Targets 11: 325-331.